methylaspartate mutase (EC 5.4.99.1): catalytic mechanism

This vitamin B12 dependent enzyme catalyses the carbon skeleton rearrangement of L-glutamate to L-threo-3-methylaspartate ((2S,3S)-3-methylaspartate). It is involved in the subpathway that synthesises acetate and pyruvate from L-glutamate.
Reference protein: Glutamate mutase epsilon subunit, glmE (P80077) of Clostridium cochlearium; Glutamate mutase sigma subunit, glmS (P80078) of Clostridium cochlearium
Reaction: L-glutamate(1-) (CHEBI:29985) => threo-3-methyl-L-aspartate(1-) (CHEBI:58724)

Catalytic residues:
- His16 (His16 in PDB 1cb7 chain A, CATH 3.40.50.280): electrostatic stabiliser, metal ligand
- Glu171 (Glu171 in PDB 1cb7 chain B, CATH 3.20.20.240): electrostatic stabiliser, hydrogen bond acceptor, hydrogen bond donor, proton acceptor, proton donor
- Arg100 (Arg100 in PDB 1cb7 chain B, CATH 3.20.20.240): electrostatic stabiliser
- Asp14 (Asp14 in PDB 1cb7 chain A, CATH 3.40.50.280): electrostatic stabiliser

Mechanism proposal 1 (rating 3 of 3): Glutamate mutase (Glm) equilibrates (S)-glutamate with (2S,3S)-3-methylaspartate. The Co-C bond of AdoCbl cleaves to produce a 5'-deoxyadenosyl (Ado) radical and Cbl(II). This is coupled to the abstraction of the pro-S hydrogen on C4 of glutamate by the ado radical, which occurs by quantum tunnelling of the hydrogen. The glutamate radical fragments to form the glycyl radical and acrylic acid. These two species recombine to form the methylaspartate radical, which then abstracts a proton from Ado-H to form methylaspartate and the Ado radical. The radical recombines with Cbl(II) to form the resting cofactor.
Step 1. The Co(II)-C bond of the B12 cofactor undergoes homoloysis, forming the adenosyl radical and Co(I).
Step 2. The adenosyl radical abstracts a hydrogen from the substrate.
Step 3. The substrate undergoes homolytic elimination producing prop-2-enoic acid and a glycyl radical with concomitant deprotonation of the positively charged amine of the glycyl radical by Glu171B.
Step 4. The glycyl radical adds to the double bond of prop-2-enoic acid, forming the product radical with concomitant deprotonation of Glu171B by the glycyl amine.
Step 5. The substrate radical abstracts a hydrogen from the adenosine, re-forming the adenosyl radical.
Step 6. The adenosyl radical and Co(I) undergo colligation, reforming the B12 cofactor.
Chemical components: intermediate collapse, radical termination, intermediate terminated, unimolecular homolytic elimination, radical formation, cofactor used, hydrogen transfer, intermediate formation, decoordination from a metal ion, proton transfer, bimolecular homolytic addition, colligation, native state of cofactor regenerated, radical propagation, overall product formed, coordination to a metal ion, homolysis, overall reactant used, native state of enzyme regenerated
References: Glutamate mutase from Clostridium cochlearium: the structure of a coenzyme B12-dependent enzyme provides new mechanistic insights (PMID:10467146); Adenosylcobalamin-dependent isomerases: new insights into structure and mechanism (PMID:11578922); Interconversion of (S)-Glutamate and (2S,3S)-3-Methylaspartate: A Distinctive B12-Dependent Carbon-Skeleton Rearrangement (PMID:11506551); Radical Shuttling in a Protein: Ribose Pseudorotation Controls Alkyl-Radical Transfer in the Coenzyme B12 Dependent Enzyme Glutamate Mutase (PMID:11592143); Electronic Structure Studies of the Adenosylcobalamin Cofactor in Glutamate Mutase† (PMID:16285720); The role of the active site glutamate in the rearrangement of glutamate to 3-methylaspartate catalyzed by adenosylcobalamin-dependent glutamate mutase (PMID:11755393); Coupling of Cobalt−Carbon Bond Homolysis and Hydrogen Atom Abstraction in Adenosylcobalamin-Dependent Glutamate Mutase† (PMID:9718309); doi:10.1021/bi991064t; Role of Tunneling in the Enzyme Glutamate Mutase (PMID:23127187); doi:10.1021/bi000121b; Protein-coenzyme interactions in adenosylcobalamin-dependent glutamate mutase. (PMID:11256957); doi:10.1016/s1367-5931(02)00368-x; Radical Carbon Skeleton Rearrangements: Catalysis by Coenzyme B12-Dependent Mutases (PMID:12797824); Role of Arg100 in the Active Site of Adenosylcobalamin-Dependent Glutamate Mutase† (PMID:15023074); Isotope Effects for Deuterium Transfer between Substrate and Coenzyme in Adenosylcobalamin-Dependent Glutamate Mutase† (PMID:15709782); Reaction of Adenosylcobalamin-Dependent Glutamate Mutase with 2-Thiolglutarate† (PMID:16981724); Toward an Improved Understanding of the Glutamate Mutase System (PMID:17249667); Identification of the 4-Glutamyl Radical as an Intermediate in the Carbon Skeleton Rearrangement Catalyzed by Coenzyme B12-Dependent Glutamate Mutase fromClostridiumcochlearium† (PMID:9521732); How a protein prepares for B12 binding: structure and dynamics of the B12-binding subunit of glutamate mutase from Clostridium tetanomorphum (PMID:9739092); Review Article Coenzyme-B12-Dependent Glutamate Mutase (PMID:10915555); Coordination of a histidine residue of the protein-component S to the cobalt atom in coenzyme B12-dependent glutamate mutase fromClostridium cochlearium (PMID:7649266)
